glutamate biosynthesis II

Organism: Mus musculus
Source: MouseCyc (gene list; steps from MetaCyc)

Identifier: GLUTAMATE-SYN2-PWY
Pathway class: L-glutamate Biosynthesis
Expected taxonomic range: Opisthokonta; Bacteria; Archaea
References: PMID 10898944

Summary (from the reference record of this pathway):
Glutamate is biosynthesized in the mitochondrion from the tricarboxylic acid (TCA) cycle intermediate α-ketoglutarate. As shown in this pathway, glutamate dehydrogenase NAD(P)+ produces glutamate by reductive amination of α-ketoglutarate with ammonia. Glutamate is a precursor of proline, ornithine, arginine and glutamine [Salway04, Voet04].

Other reactions of glutamate biosynthesis are also found. In bacteria, glutamate dehydrogenase and glutamate synthase are both involved in ammonia assimilation. Glutamate synthase (NADPH) (see pathway L-glutamate biosynthesis I) is widespread in bacteria and is utilized at low concentrations of ammonia. Glutamate dehydrogenase (NADP+) (see pathway L-glutamate biosynthesis III) does not appear to operate when ammonia is scarce [Gottschalk86]. In fungi and plants, glutamate synthase (NADH) is also involved in ammonia assimilation (see pathway L-glutamate biosynthesis IV). Plants and cyanobacteria [PMID 10898944] can use a ferredoxin-dependent glutamate synthase (see pathway L-glutamate biosynthesis V).

Reactions in order:
1. NAD(P)H + 2-oxoglutarate + ammonium + H+ <=> NAD(P)+ + H2O + L-glutamate (EC 1.4.1.3; GLUTAMATE-DEHYDROGENASE-NADP+-RXN)

Genes (2): Glud1, Glud-ps
